A drug

[Properties]
- Formula: C15H13NO3
- Exact mass: 255.0895
- Mol weight: 255.27

[Efficacy]
- Analgesic, Anti-inflammatory, COX inhibitor

[Targets]
- PTGS1 (COX1)
- PTGS2 (COX2)

[Pathways of the targets]
- Arachidonic acid metabolism (hsa00590)

[Class]
- Anti-inflammatory
- DG01504  Nonsteroidal anti-inflammatory drug (NSAID)
- DG01906  Anti-inflammatory drug, acetic acid derivatives

This drug is Ketorolac (INN).
KEGG drug D08104
Also called: Toradol (TN)

[Classification]
- Anatomical Therapeutic Chemical (ATC) classification > M MUSCULO-SKELETAL SYSTEM > M01 ANTIINFLAMMATORY AND ANTIRHEUMATIC PRODUCTS > M01A ANTIINFLAMMATORY AND ANTIRHEUMATIC PRODUCTS, NON-STEROIDS > M01AB Acetic acid derivatives and related substances > M01AB15 Ketorolac
- Anatomical Therapeutic Chemical (ATC) classification > S SENSORY ORGANS > S01 OPHTHALMOLOGICALS > S01B ANTIINFLAMMATORY AGENTS > S01BC Antiinflammatory agents, non-steroids > S01BC05 Ketorolac
- Drug groups > Anti-inflammatory > DG01504  Nonsteroidal anti-inflammatory drug (NSAID) > DG01906  Anti-inflammatory drug, acetic acid derivatives > DG00751  Ketorolac
- Target-based classification of drugs > Enzymes > Oxidoreductases (EC1) > Prostaglandin synthase > PTGS1 (COX1)
- Target-based classification of drugs > Enzymes > Oxidoreductases (EC1) > Prostaglandin synthase > PTGS2 (COX2)

[Comment]
- Nonsteroidal anti-inflammatory drug (NSAID)
- Same as: C07062
- ATC code: M01AB15 S01BC05
- Chemical structure group: DG00751
- Product (DG00751): D00813<US>
- Product (mixture): D10837<US>

[Cross-references]
- CAS: 74103-06-3
- PubChem: 96024794
- ChEBI: 6129
- LigandBox: D08104
- J-GLOBAL: J276.267F
